# Ganglioside SM1a(t18:0)

SwissLipids class SLM:000758372.
Synonyms: beta-D-galactosyl-(1->3)-N-acetyl-beta-D-galactosaminyl-(1->4)-(SO3)-3-beta-D-galactosyl-(1->4)-beta-D-glucosyl-(1<->1')-ceramide(t18:0)(1-)
Parent class: beta-D-galactosyl-(1->3)-N-acetyl-beta-D-galactosaminyl-(1->4)-(SO3)-3-beta-D-galactosyl-(1->4)-beta-D-glucosyl-(11')-ceramide(1-)
Formula: C45H80N2O27SR
SMILES: O[C@H]1[C@H](O[C@@H](O[C@@H]2[C@H]([C@H](O[C@@H]3[C@H](OS(=O)(=O)[O-])[C@H]([C@H](O[C@@H]4[C@H](O[C@@H](OC[C@@H]([C@@H]([C@@H](CCCCCCCCCCCCCC)O)O)NC(=O)*)[C@@H]([C@H]4O)O)CO)O[C@@H]3CO)O)O[C@H](CO)[C@@H]2O)NC(C)=O)[C@@H]([C@H]1O)O)CO
ChEBI: CHEBI:142156
Lipid structures in the class: 85